# CNBD2
Organism: Homo sapiens
Identifier: Q96M20
Protein name: Cyclic nucleotide-binding domain-containing protein 2

Regulation collected from pathway and interaction resources:
1. FOXP3 (Forkhead box protein P3) regulates transcription of CNBD2 [HTRIdb; PMID 20554955]

Intercellular roles and location: intracellular